Hdac9 (MGI:MGI:1931221)
GO-CAM causal activity model. Organism: Mus musculus.

Annotated activities:
- Hdac9 acts causally upstream of or within heart development (results in development of interventricular septum) [PMID 15367668]
- Hdac9 acts causally upstream of or within regulation of skeletal muscle fiber development (occurs in skeletal muscle tissue; occurs in slow muscle cell) [PMID 17786239]
- Hdac9 acts causally upstream of or within determination of adult lifespan [PMID 21746928]
- Hdac9 acts causally upstream of or within DNA repair [PMID 21746928]
- Hdac9 acts causally upstream of or within regulation of striated muscle cell differentiation (occurs in skeletal muscle tissue) [PMID 17786239]
- Hdac9 acts causally upstream of or within negative regulation of transcription by RNA polymerase II [GO_REF:0000008]
- Hdac9 acts causally upstream of or within negative regulation of DNA-templated transcription [PMID 11022042]
- Hdac9 has not histone deacetylase activity [PMID 11390982]
- Hdac9 has protein binding; input Ctbp1 [PMID 11390982]
- Hdac9 has transcription corepressor activity [PMID 11022042]
Other statements:
- regulation of skeletal muscle fiber development (occurs in skeletal muscle tissue) [PMID 17786239]